Pathway figure: Taste Receptors in Innate Immunity and Oral Health
Paper: Role of Taste Receptors in Innate Immunity and Oral Health. R. Xi, et al. J Dent Res. 2022 Jul;101(7):759-768. PMC9218499, F1
Text mining of the figure suggests these Homo sapiens genes: PLCB2, TRPM5, CALHM1, IL25

Caption: Distribution of taste receptors and taste signaling pathways. (A) Taste receptors are expressed in the oral cavity (taste buds and gingival solitary chemosensory cells [SCCs]), respiratory tract (SCCs and brush cells), urinary tract (brush cells), and digestive system (tuft cells). (B) Agonists activate sweet or bitter receptors through the GNAT3-PLCβ2-TRPM5 pathway. Gustatory and extragustatory taste receptors share the same portion of the taste signaling pathway that involves activation of the taste receptors, gustducin, PLCβ2, and TRPM5. ER, endoplasmic reticulum; IP3, inositol trisphosphate; PIP2, phosphatidylinositol 4,5-bisphosphate. In the taste system, an increased intracellular calcium ion (Ca2+) concentration leads to the release of ATP through the CALHM1 channel to the facial nerve, transmitting the taste signal to the brain. In the airway and urethra, SCCs or brush cells activated by bitter compounds or acyl-homoserine lactones release the neurotransmitter acetylcholine, which activates nearby peptidergic trigeminal nerve fibers, inducing mucociliary clearance by nasal ciliated cells and leading to protective responses and neurogenic inflammation. SCC activation can also stimulate neighbor nasal ciliated cells, which directly exert an antibacterial effect by releasing antimicrobial peptides (AMPs). In the airway smooth muscle cells, increased intracellular Ca2+ concentration results in potassium efflux and the relaxation of precontracted smooth muscle. In the gut, activation of tuft cells expressing the taste signaling pathway triggers the release of IL-25, which acts on innate lymphoid immune cells and activates type II immunity.
